Compound: 3-Epihydroxymugineic acid
KEGG compound C15501

[Properties]
Formula: C12H20N2O9
Exact mass: 336.1169
Mol weight: 336.30

[Reactions]
Mugineic acid + 2-Oxoglutarate + Oxygen <=> 3-Epihydroxymugineic acid + Succinate + CO2 (R07186, EC 1.14.11.25)
3-Epihydroxy-2'-deoxymugineic acid + 2-Oxoglutarate + Oxygen <=> 3-Epihydroxymugineic acid + Succinate + CO2 (R12826, EC 1.14.11.24)

[Pathways]
Biosynthesis of various plant secondary metabolites (map00999)
Metabolic pathways (map01100)
Biosynthesis of secondary metabolites (map01110)

[Modules]
Mugineic acid biosynthesis, methionine => 3-epihydroxymugineic acid (M00953)

[Cross-references]
PubChem: 17396493
ChEBI: 20013
J-GLOBAL: J409.507C
